Organism: Arabidopsis thaliana
Source: ATRM (Arabidopsis Transcriptional Regulatory Map)

Activated targets (6):
- KCS1 (AT1G01120), 3-ketoacyl-CoA synthase 1: PMID 19376931
- CER1 (AT1G02205), Fatty acid hydroxylase superfamily: PMID 18326828
- KCS2 (AT1G04220), 3-ketoacyl-CoA synthase 2: PMID 19376931
- EDS16 (AT1G74710), ADC synthase superfamily protein: PMID 16730712
- KCS10 (AT2G26250), 3-ketoacyl-CoA synthase 10: PMID 19376931
- CER4 (AT4G33790), Jojoba acyl CoA reductase-related male sterility protein: PMID 18326828

Regulon: MYB30 regulon
Regulator gene: AT3G28910, myb domain protein 30
